Text mining of the figure suggests these Homo sapiens genes: CASP7, GRIN3A, CASP2, CASP6, CASP10, GRIN2B, CASP8, CASP1, CASP4, CASP5, PANX1, CASP12, CASP9, GRIN2A, CASP3, GRIN3B, CASP14, GRIN2D, GRIN2C, GRIN1

Caption: In the central nervous system, damaged cells (top) release ATP, glutamate and K+ into a narrow extracellular space and thus can reach concentrations approximating those in the cytoplasm. Extracellular ATP binds to purinergic receptors, including P2X7R, activating it and also activating the Panx1 channel through intracellular signaling cascade. ATP efflux through the Panx1 channel then provides a positive feedback for P2X7R activation. Under normal circumstances this positive feedback would be interrupted by the inhibition of the Panx1 channel by extracellular ATP. Increased [K+]o renders this negative feedback loop ineffective as shown in the present study. In addition, [K+]o stimulates Panx1 directly. P2X7R and/or Panx1 signal to the inflammasome and thereby activate caspase-1. In addition, caspase-3 gets activated through an unknown pathway (present study). Panx1 is a substrate of caspase-3 and its cleavage results irreversibly in constitutive channel activity. Cell death thus is a combination of apoptotic events combined with the rundown of all membrane gradients for small molecules due to the permanently active Panx1 channel.
Paper: ATP and potassium ions: a deadly combination for astrocytes. David G. Jackson, et al. Sci Rep. 2014;4:4576. PMC3974143, Figure 9
Pathway figure: ATP and potassium ions: a deadly combination for astrocytes
